Organism: Pyropia yezoensis (Susabi-nori) (Porphyra yezoensis)

Sub-pathway: malonyl-CoA from acetyl-CoA
Step 1 of 1: Acetyl-coenzyme A carboxylase carboxyl transferase subunit alpha, gene accA, UniProt Q1XDB6, EC 2.1.3.15
  N(6)-carboxybiotinyl-L-lysyl-[protein] + acetyl-CoA = N(6)-biotinyl-L-lysyl-[protein] + malonyl-CoA [RHEA:54728]
  Location: Plastid, chloroplast
  Evidence for the pathway: by sequence model
Step 1 of 1: Acetyl-coenzyme A carboxylase carboxyl transferase subunit beta, chloroplastic, gene accD, UniProt Q1XDT9, EC 2.1.3.15
  N(6)-carboxybiotinyl-L-lysyl-[protein] + acetyl-CoA = N(6)-biotinyl-L-lysyl-[protein] + malonyl-CoA [RHEA:54728]
  Cofactors: Zn(2+)
  Location: Plastid, chloroplast stroma
  Evidence for the pathway: by sequence model

Pathway: malonyl-CoA biosynthesis (lipid metabolism) in Pyropia yezoensis (Susabi-nori) (Porphyra yezoensis).
